Ortholog: T-cell activation Rho GTPase-activating protein
KEGG ortholog K20654
Symbol: TAGAP, ARHGAP47

Functional classification
KEGG Orthology (KO) > Brite Hierarchies > Protein families: genetic information processing > Membrane trafficking
Membrane trafficking > Others > Rho GTPase associated proteins > Rho GTPase-activating proteins

Genes in model organisms
Homo sapiens (human): TAGAP
Mus musculus (house mouse): Tagap
Rattus norvegicus (rat): Tagap
Danio rerio (zebrafish): tagapb

Cross-references
GO: 0005096

References
Mao M et al. T lymphocyte activation gene identification by coregulated expression on DNA microarrays. Genomics 83:989-99 (2004) PMID:15177553
